Reaction: Salmochelin-S2-Fe-III (MNXM146230) = Salmochelin-S4-Fe-III (MNXM146231) + H2O (WATER)
Not balanced or not checked.

The same reaction in each source database:
- BiGG: Salmochelin-S2-Fe-III = H2O H2O + Salmochelin-S4-Fe-III

Names: Salmochelin s4 fe3 hydrolase

Source identifiers: BiGG SALCHS4FEHpp
MetaNetX MNXR104252
